Curated chemical-gene interactions, Comparative Toxicogenomics Database
Organism: Mus musculus

The compound results in decreased expression of mRNA:
- Dlk1, Fabp4, Fas, Lep, Lpl, Tnf (PMID 19427183)

The compound results in decreased expression of protein:
- Cebpa, Pparg, Srebf1 (PMID 19427183)

The compound results in increased expression of mRNA:
- Lipe (PMID 19427183)

Interactions in context:
- IDH2 protein mutant form results in increased abundance of the compound (PMID 27469509)
- Triazines inhibits the reaction [IDH2 protein mutant form results in increased abundance of the compound] (PMID 27469509)

Compound: glucosamine 6-phosphate (MeSH C001293)
